SAP30BP: innate immunity interactions
Curated in InnateDB. Organism: Homo sapiens.

SAP30BP interacts with Stat3 (physical association). pull down, epithelial cell, embryonic kidney cell line, PMID 24013128